IMT1 (SGD:S000006665)
GO-CAM causal activity model. Organism: Saccharomyces cerevisiae S288C.

Annotated activities:
- IMT1 has eukaryotic initiation factor eIF2 binding [direct assay: PMID 14698289]
- IMT1 acts in translational initiation [curator inference: PMID 9023104]
- IMT1 has triplet codon-amino acid adaptor activity [match to sequence model: PMID 9023104]
Other statements:
- IMT1 (located in cytosol) [curator inference: PMID 9023104]
- IMT1 (part of eukaryotic 43S preinitiation complex) [direct assay: PMID 12008673]
- IMT1 (part of eukaryotic 48S preinitiation complex) [direct assay: PMID 17242201]